Naip6 (MGI:MGI:1298222)
Organism: Mus musculus
Type: Gene Ontology causal activity model

Annotated activities:
- Naip6 acts causally upstream of or within cellular response to estrogen stimulus (occurs in uterus; occurs in epithelial cell) [PMID 17901126]